9-oxo-10,11-dehydroagerophorone
Mus musculus, Comparative Toxicogenomics Database, MeSH C098165

9-oxo-10,11-dehydroagerophorone results in increased expression of mRNA:
- Bax, Casp3, Casp8, Casp9 (PMID 33132240)

9-oxo-10,11-dehydroagerophorone results in decreased expression of mRNA:
- Bcl2 (PMID 33132240)

9-oxo-10,11-dehydroagerophorone results in decreased expression of protein:
- Bcl2 (PMID 33132240)

9-oxo-10,11-dehydroagerophorone results in increased cleavage of protein:
- Parp1 (PMID 33132240)

Interactions in context:
- 9-oxo-10,11-dehydroagerophorone results in increased expression of and affects the localization of BAX protein (PMID 33132240)
- 9-oxo-10,11-dehydroagerophorone results in increased cleavage of and results in increased activity of CASP3 protein (PMID 33132240)
- 9-oxo-10,11-dehydroagerophorone results in increased cleavage of and results in increased activity of CASP9 protein (PMID 33132240)

Effects on cell and tissue processes:
- 9-oxo-10,11-dehydroagerophorone results in increased apoptotic chromosome condensation, in Liver (PMID 33132240)
- 9-oxo-10,11-dehydroagerophorone results in increased negative regulation of mitochondrial membrane potential, in Liver (PMID 33132240)
- 9-oxo-10,11-dehydroagerophorone results in increased positive regulation of apoptotic DNA fragmentation, in Liver (PMID 33132240)
- 9-oxo-10,11-dehydroagerophorone results in increased positive regulation of bleb assembly, in Liver (PMID 33132240)
- 9-oxo-10,11-dehydroagerophorone results in increased positive regulation of protein localization to nucleus, in Liver (PMID 33132240)
- [9-oxo-10,11-dehydroagerophorone results in increased positive regulation of protein localization to nucleus] which affects the localization of AIFM1 protein, in Liver (PMID 33132240)
- 9-oxo-10,11-dehydroagerophorone results in increased positive regulation of reactive oxygen species biosynthetic process, in Liver (PMID 33132240)
- 9-oxo-10,11-dehydroagerophorone results in increased positive regulation of release of cytochrome c from mitochondria, in Liver (PMID 33132240)
- 9-oxo-10,11-dehydroagerophorone results in decreased protein localization to mitochondrion, in Liver (PMID 33132240)
- [9-oxo-10,11-dehydroagerophorone results in decreased protein localization to mitochondrion] which affects the localization of AIFM1 protein, in Liver (PMID 33132240)
- 9-oxo-10,11-dehydroagerophorone results in increased protein localization to mitochondrion, in Liver (PMID 33132240)
- [9-oxo-10,11-dehydroagerophorone results in increased protein localization to mitochondrion] which affects the localization of BAX protein, in Liver (PMID 33132240)
- 9-oxo-10,11-dehydroagerophorone results in increased regulation of cell cycle, in Liver (PMID 33132240)
